Candidate Mus musculus genes, from OCR of the figure and alias matching: gs, Gs, ac, Ebp

Caption: Schematic presentation of the signalling pathway involved in isoprenaline-induced up-regulation of IL-6 production in NMCFs. Binding of isoprenaline to β2-adrenoceptors (β2AR) activates adenylate cyclase (AC), then AC converts ATP to cAMP. Increased cAMP binds and activates Epac1, and Epac1 stimulates PKCδ phosphorylation and translocation through indirect mechanisms. PKCδ phosphorylates the key player, p38 MAPK, which activates transcription factors to stimulate IL-6 transcription and production. Kinase inhibitors and molecular biological methods of interfering with signalling molecules are also shown in the Figure.
Paper: β-Adrenergic receptors stimulate interleukin-6 production through Epac-dependent activation of PKCδ/p38 MAPK signalling in neonatal mouse cardiac fibroblasts. Chao Chen, et al. Br J Pharmacol. 2012 May;166(2):676-688. PMC3417497, F6
Pathway figure: Schematic presentation of the signalling pathway involved in isoprenaline-induced up-regulation of IL-6 production in NMCFs
